Pathway: FAD biosynthesis
Organism: Buchnera aphidicola subsp. Schizaphis graminum (strain Sg)

Class: Cofactor biosynthesis

Sub-pathway: FAD from FMN
Step 1 of 1: Bifunctional riboflavin kinase/FMN adenylyltransferase, gene ribF (BUsg_143), UniProt Q8K9Z1, EC 2.7.1.26, 2.7.7.2
  riboflavin + ATP = FMN + ADP + H(+) [RHEA:14357]
  FMN + ATP + H(+) = FAD + diphosphate [RHEA:17237]
  Evidence for the pathway: by similarity
